Reaction: Acetoacetyl-CoA + 2-Hydroxybutyrate <-> Acetoacetate + 2-Hydroxybutyryl-CoA (SABIO-RK)
MetaNetX Reaction: MNXR144332

Clostridium sp.: butyrate---acetoacetate CoA-transferase (EC 2.8.3.9). Source: Butyryl-CoA:Acetoacetate CoA-transferase from a Lysine-fermenting Clostridium (PMID 624727).
  Acetoacetyl-CoA + 2-Hydroxybutyrate => 2-Hydroxybutyryl-CoA + Acetoacetate; cofactor Mg2+; rate law Ping Pong; pH 8.1, 25 °C; concentration(Mg2+) 0.02 M, concentration(unknown compound) 1.2e-05 to 0.00024 mg/ml, concentration(2-Hydroxybutyrate) 0 to 0.01 M, Km(2-Hydroxybutyrate) 0.049 M, concentration(Acetoacetyl-CoA) 5e-05 M